Organism: Homo sapiens

Steps, following the curated links (steps without a link are placed after those that make their inputs):

(1) LCAT:discoidal HDL complex <=> LCAT + discoidal HDL
The LCAT:discoidal HDL complex dissociates reversibly to yield LCAT and a discoidal HDL particle.
Inputs: LCAT:discoidal HDL complex
Outputs: LCAT + discoidal HDL
Takes place in: extracellular region
Where:
  LCAT:discoidal HDL complex = complex of LCAT, discoidal HDL
  discoidal HDL = complex of 2 APOA1(25-267), 25 PL, 10 CHOL
  PL = phospholipid
  CHOL = cholesterol
References, PMID: 9829992

(2) LCAT + spherical HDL <=> LCAT:spherical HDL complex
LCAT (lecithin-cholesterol acyltransferase) associates strongly but reversibly with spherical HDL particles (Jonas 2000).
Inputs: LCAT + spherical HDL
Outputs: LCAT:spherical HDL complex
Takes place in: extracellular region
Where:
  spherical HDL = complex of 160 CHEST, 4 APOA1(25-267), 140 PL, 20 TAGs, 40 CHOL
  CHEST = cholesteryl ester
  TAGs = triglyceride
  LCAT:spherical HDL complex = complex of LCAT, spherical HDL
References, PMID: 9829992, 11111093
Followed by: step 3

(3) LCAT:spherical HDL complex <=> LCAT + spherical HDL
The LCAT:spherical HDL complex dissociates reversibly to yield LCAT and a spherical HDL particle.
Inputs: LCAT:spherical HDL complex
Outputs: LCAT + spherical HDL
Takes place in: extracellular region
References, PMID: 9829992

(4) Spherical HDL binds C and E apolipoproteins
Spherical HDL particles can bind apoC-II, apoC-III and and apoE proteins. The sources of these proteins and their role or roles in HDL function under physiological conditions are not well understood, however (Kontush and Chapman 2006).
Inputs: APOC3 + spherical HDL + apoE + APOC2
Outputs: spherical HDL:apoC-II:apoC-III:apoE
Takes place in: extracellular region
Where:
  spherical HDL:apoC-II:apoC-III:apoE = complex of APOC3, spherical HDL, apoE, APOC2
References, PMID: 16968945

(5) CETP + spherical HDL + torcetrapib => CETP:spherical HDL:torcetrapib complex
Torcetrapib associates with a molecule of CETP and a spherical HDL particle to form a stable complex, thus trapping CETP and inhibiting CETP-mediated lipid transfer between HDL and LDL (Clark et al. 2006). Torcetrapib was a drug developed to treat hypercholesterolemia and prevent cardiovascular disease but its development was stopped when phase III studies showed excessive all-cause mortality in the treatment group (Howes & Kostner 2007).
Inputs: CETP:triacylglycerol + spherical HDL + torcetrapib
Outputs: CETP:spherical HDL:torcetrapib complex
Takes place in: extracellular region
Where:
  CETP:triacylglycerol = complex of CETP, 2 PL, 2 TAGs
  torcetrapib = Torcetrapib [PubChem Compound:159325]
  CETP:spherical HDL:torcetrapib complex = complex of CETP:triacylglycerol, spherical HDL, torcetrapib
References, PMID: 16326978, 17922616

(6) LCAT + discoidal HDL <=> LCAT:discoidal HDL complex
LCAT (lecithin-cholesterol acyltransferase) associates strongly but reversibly with discoidal HDL particles (Jonas 2000).
Inputs: LCAT + discoidal HDL
Outputs: LCAT:discoidal HDL complex
Takes place in: extracellular region
References, PMID: 9829992, 11111093
Follows, from another pathway: Apolipoprotein A-I binds membrane-associated cholesterol and phospholipid to form a discoidal HDL particle

(7) CETP-mediated lipid exchange: spherical HDL gains triacylglycerol
CETP (cholesterol ester transfer protein) complexed with triacylglycerol interacts with a spherical HDL (high density lipoprotein) particle, acquiring cholesterol ester molecules and donating triacylglycerol to the HDL (Swenson et al. 1988; Morton and Zilversmit 1983). This process is reversible but in the body proceeds in the direction annotated here. A model for the lipid exchange process has been proposed based on recent studies of the structure of CETP:lipid complexes (Qiu et al. 2007).
Inputs: CETP:triacylglycerol + spherical HDL
Outputs: CETP:cholesterol ester + spherical HDL:triacylglycerol complex
Takes place in: extracellular region
Where:
  CETP:cholesterol ester = complex of 2 CHEST, CETP, 2 PL
  spherical HDL:triacylglycerol complex = complex of spherical HDL, 2 TAGs
References, PMID: 6619141, 17237796, 2833496
Follows, from another pathway: CETP-mediated lipid exchange: LDL gains cholesterol ester
Leads on, in another pathway, to: CETP-mediated lipid exchange: LDL gains cholesterol ester

(8) ABCG1-mediated transport of intracellular cholesterol to the cell surface
In an ATP-dependent reaction, ABCG1 mediates the movement of intracellular cholesterol to the extracellular face of the plasma membrane. In a tissue culture model system, the active form of ABCG1 is predominantly a tetramer (Vuaghan and Oram 2005). The number of lipid molecules transported per ATP consumed is not known.
Inputs: CHOL [transport vesicle membrane] + H2O [cytosol] + ATP [cytosol]
Outputs: ADP [cytosol] + Pi [cytosol] + CHOL [plasma membrane]
Catalysed by: ABCG1 dimer [plasma membrane], cholesterol transfer activity
Where:
  ABCG1 dimer = complex of 2 ABCG1
References, PMID: 15994327
Followed by: step 12, step 11

(9) cholesterol + phosphatidylcholine (lecithin) => cholesterol ester + 2-lysophosphatidylcholine (lysolecithin)
LCAT activated by apoA-I catalyzes the reaction of cholesterol and phosphatidylcholine to yield cholesterol esterified with a long-chain fatty acid and 2-lysophosphatidylcholine. While this reaction was first studied in vitro using purified proteins in solution, it occurs in vivo on the surfaces of HDL particles where transiently-bound LCAT is activated by HDL-associated apoA-I protein and consumes HDL-associated cholesterol and phosphatidylcholine. The cholesterol ester reaction product is strongly associated with the HDL particle because of its increased hydrophobicity, while the 2-lysophosphatidylcholine product is released from the particle (Fielding et al. 1972 [2 references]; Adimoolam et al. 1998).
Inputs: PC + CHOL
Outputs: CHEST + 1-acyl LPC
Takes place in: extracellular region
Catalysed by: LCAT, phosphatidylcholine-sterol O-acyltransferase activity (EC 2.3.1.43)
Positive regulators: APOA1(25-267)
Where:
  PC = 1,2-diacyl-sn-glycero-3-phosphocholine
  1-acyl LPC = 1-O-acyl-sn-glycero-3-phosphocholine(1+)
References, PMID: 9829992, 4340992, 4335615
Followed by: step 10

(10) Serum albumin binds 2-lysophosphatidylcholine
Serum albumin binds 2-lysophosphatidylcholine (lysolecithin) to form a complex. Two molecules of lipid bind strongly to a molecule of albumin; an additional five molecules bind more weakly (Nakagawa and Nishida 1973). The fate of the complex in vivo is unclear. In vitro 2-lysophosphatidylcholine can be esterified with fatty acid to generate phosphatidylcholine. Such a process could replenish the phosphatidylcholine consumed by cholesterol esterification in HDL particles, but the extent to which it occurs in vivo is unclear (Nakagawa and Nishida 1973; Switzer and Eder 1965).
Inputs: ALB + 2 1-acyl LPC
Outputs: albumin:2-lysophosphatidylcholine complex
Takes place in: extracellular region
Where:
  albumin:2-lysophosphatidylcholine complex = complex of ALB, 2 1-acyl LPC
References, PMID: 5865378, 4360812

(11) Discoidal HDL binds membrane-associated free cholesterol
Extracellular discoidal HDL particles interact with cholesterol-rich membrane patches formed through the action of ABCG1 (Vaughan and Oram 2005). In the body this reaction is a key step in the process of reverse cholesterol transport, by which excess cholesterol is recovered from cells such a macrophages and transported ultimately to the liver. At a molecular level, it is one of the steps in the transformation of discoidal (small nascent) HDL particles into spherical ones, distinct from the similar reaction in which cholesterol is transferred to lipid-free apoA-I protein (Oram and Vaughan 2006; Kontush and Chapman 2006).
Inputs: CHOL [plasma membrane] + discoidal HDL [extracellular region]
Outputs: discoidal HDL:cholesterol [extracellular region]
Where:
  discoidal HDL:cholesterol = complex of CHOL, discoidal HDL
References, PMID: 16968945, 15994327, 17095732
Follows, from another pathway: Apolipoprotein A-I binds membrane-associated cholesterol and phospholipid to form a discoidal HDL particle

(12) Spherical HDL binds membrane-associated free cholesterol and phospholipids
Spherical (mature) HDL particles can acquire additional molecules of free cholesterol (CHOL) and phospholipid (PL) from cell membranes. In the body, this is an important step in the so-called reverse cholesterol transport process in which excess CHOLl, notably in foam cells in atherosclerotic plaques, is transferred to HDL particles and transported ultimately to the liver. While studies in vitro and in mutant mice indicate that PLTP (phospholipid transfer protein) plays a major role in this process, its molecular details remain unclear (Oram et al. 2003) and the reaction is annotated here as the addition of two molecules each of CHOL and PL to a spherical HDL to create an "enlarged" spherical HDL.
Inputs: spherical HDL [extracellular region] + 2 PL [plasma membrane] + 2 CHOL [plasma membrane]
Outputs: enlarged spherical HDL [extracellular region]
Positive regulators: PLTP [extracellular region]
Where:
  enlarged spherical HDL = complex of 160 CHEST, 4 APOA1(25-267), 142 PL, 20 TAGs, 42 CHOL
  PLTP = any of PLTP-1, PLTP-2
References, PMID: 14559902

(13) LIPG dimer hydrolyzes HDL-associated TAG to DAG and LCFA
Dimeric lipase G (LIPG) catalyzes the hydrolysis of triglycerides (TAG) associated with high-density lipoprotein particles to diglycerides (DAG) and long-chain fatty acids (LCFA) (Griffon et al. 2009).
Inputs: H2O + TAGs
Outputs: LCFAs + DAGs
Takes place in: extracellular region
Catalysed by: LIPG dimer, lipoprotein lipase activity (EC 3.1.1.34)
Where:
  LCFAs = long-chain fatty acid
  DAGs = diglyceride
  LIPG dimer = complex of 2 LIPG
References, PMID: 19567873

Genes (10): ABCG1, ALB, APOA1, APOC2, APOC3, APOE, CETP, LCAT, LIPG, PLTP

Pathway: HDL remodeling
Reactome R-HSA-8964058; GO: high-density lipoprotein particle remodeling (GO:0034375)

Parent pathway: Plasma lipoprotein remodeling

HDL (high-density lipoprotein) particles play a central role in the reverse transport of cholesterol, the process by which cholesterol in tissues other than the liver is returned to the liver for conversion to bile salts and excretion from the body and provided to tissues such as the adrenals and gonads for steroid hormone synthesis (Tall et al. 2008).
ABCG1 mediates the movement of intracellular cholesterol to the extracellular face of the plasma membrane where it is accessible to circulating HDL (Vaughan & Oram 2005). Spherical (mature) HDL particles can acquire additional molecules of free cholesterol (CHOL) and phospholipid (PL) from cell membranes.
At the HDL surface, LCAT (lecithin-cholesterol acyltransferase) associates strongly with HDL particles and, activated by apoA-I, catalyzes the reaction of cholesterol and phosphatidylcholine to yield cholesterol esterified with a long-chain fatty acid and 2-lysophosphatidylcholine. The hydrophobic cholesterol ester reaction product is strongly associated with the HDL particle while the 2-lysophosphatidylcholine product is released. Torcetrapib associates with a molecule of CETP and a spherical HDL particle to form a stable complex, thus trapping CETP and inhibiting CETP-mediated lipid transfer between HDL and LDL (Clark et al. 2006).
Spherical HDL particles can bind apoC-II, apoC-III and and apoE proteins.
References, PMID: 16326978, 18460328, 15994327